Pathway: oxidative phosphorylation
Organism: Orthogeomys grandis (Giant pocket gopher)

Class: Energy metabolism

Member: Cytochrome c oxidase subunit 1, gene MT-CO1, UniProt Q6EGI2, EC 7.1.1.9
  4 Fe(II)-[cytochrome c] + O2 + 8 H(+)(in) => 4 Fe(III)-[cytochrome c] + 2 H2O + 4 H(+)(out) [RHEA:11436]
  Cofactors: heme, Cu cation
  Location: Mitochondrion inner membrane; Multi-pass membrane protein
  Evidence for the pathway: by similarity
